(S)-allantoin degradation in Pseudomonas putida (strain GB-1)

Class: Nitrogen metabolism

Member: Ureidoglycolate lyase, gene allA (PputGB1_3852), UniProt B0KPY7, EC 4.3.2.3
  (S)-ureidoglycolate = urea + glyoxylate [RHEA:11304]
  Cofactors: Ni(2+)
  Evidence for the pathway: by sequence model
